Pathway figure: Combination of OipA, BabA, and SabA as candidate biomarkers for predicting Helicobacter pylori-related gastric cancer
Paper: Combination of OipA, BabA, and SabA as candidate biomarkers for predicting Helicobacter pylori-related gastric cancer. Yu-Lin Su, et al. Sci Rep. 2016;6:36442. PMC5098209, F1

Caption: Proteins from pooled H. pylori strains from DU patients or GC patients (n = 5 per group) were digested and labeled separately with different iTRAQ reagents in three independent repeats, then the labeled peptides were combined and separated on a LTQ-Orbitrap Velos hybrid mass spectrometer. Increased expression (>1.5-fold) in GC-derived H. pylori strains than in DU-derived H. pylori strains and proteins related to host signaling by KEGG pathway mapping were used as criteria for selection of candidates, and the candidates were validated by RT-PCR and Western blotting. The selected candidates were then verified by reaction with patients’ serum samples, and a GC-related protein microarray platform was established to perform rapid diagnosis testing.
